Organism: Gallus gallus
Source: miRTarBase
Content: experimentally tested microRNA to target interactions; genes are those of the organism named

Repressed targets with strong evidence (1):
- SLC35B4 (solute carrier family 35 member B4): qRT-PCR, Fluorescence reporter assay; PMID 23100621

microRNA: gga-miR-1700
